Organism: Bacillus subtilis 168
Source: SubtiWiki

Genes in order:
1. glpT (BSU_02140): glycerol-3-phosphate permease
2. glpQ (BSU_02130): glycerolphosphate diester phosphodiesterase

Repressed by: ccpA
Antitermination: glpP
Activated by: phoP
Sigma factor: sigA

Operon: glpT to glpQ operon
